Scheme of the signaling pathway underlying astrocytic Ca2+ signal-dependent neuroprotection on brain injury
Calcium-dependent N-cadherin up-regulation mediates reactive astrogliosis and neuroprotection after brain injury. Kazunori Kanemaru, et al. Proc Natl Acad Sci U S A. 2013 Jul 9;110(28):11612-11617. PMC3710861, F5

Scheme of the signaling pathway underlying astrocytic Ca2+ signal-dependent neuroprotection on brain injury. Injury evokes Ca2+ signals in astrocytes via IP3R2 (1, 2), which lead to down-regulation of Pum2 (3). This in turn induces N-cadherin up-regulation (4) by relieving Pum2-mediated repression of N-cadherin translation. Up-regulated N-cadherin plays an essential role in reactive astrogliosis and neuroprotection (5).

Text mining of the figure suggests these Mus musculus genes: Cdh2, Pum2, Ir2
